Anemia, Diamond-Blackfan
Organism: Homo sapiens
Source: DisGeNet, disease

Members (19):
GATA1, RPL11, RPL15, RPL18, RPL26, RPL27, RPL35, RPL35A, RPL5, RPS10, RPS17, RPS19, RPS24, RPS26, RPS27, RPS28, RPS29, RPS7, TSR2